# Ptprc (protein tyrosine phosphatase receptor type C)

Organism: Mus musculus
Source: PhosphoSitePlus regulatory sites

Modified sites with a known effect (4):
- S990 phosphorylation: SKESEPEsDESSDDD | domain Y_phosphatase | function: enzymatic activity, induced | PMID 10066810
- S993 phosphorylation: SEPESDEsSDDDSDS | domain Y_phosphatase | function: enzymatic activity, induced | PMID 10066810
- S994 phosphorylation: EPESDESsDDDSDSE | domain Y_phosphatase | function: enzymatic activity, induced | PMID 10066810
- S998 phosphorylation: DESSDDDsDSEETSK | domain Y_phosphatase | function: enzymatic activity, induced | PMID 10066810

Protein type: EC 3.1.3.48; Membrane protein, integral; Motility/polarity/chemotaxis; PHOSPHATASE; Receptor protein phosphatase, tyrosine
UniProt: P06800
